Possible Homo sapiens genes, matched automatically to the figure's text: FYN, SYK, LYN, GAB2, GRB2, TLR3, TLR7, CCR3, CCR4, CCR5, CCR7, ICAM1, CXCR1, CXCR2, CXCR3, CXCR6

Caption: Mast cells (MCs) respond to a wide range of pathologic and environmental stimuli owing to the expression of toll-like receptors (TLRs), NOD-like receptors (NLRs), and RIG-1-like receptors (RLRs). TLR-1, -2, -4, -5, and -6 respond to extracellular ligands mainly cell wall components of bacteria. Moreover, expression of endosomal TLRs including TLR-3, -7, -8, and -9 by MCs enables them to respond to intracellular pathogens including viruses. The expression of receptors for cytokines forms a complicated cytokine network around MCs and plays an important role in MC-immune cells cell-talk. Additionally, MCs express a variety of CCR and CXCR chemokine receptors by which respond to chemokines. IgE/FcεRI signaling has the central role in the degranulation of MCs in response to the allergen. Crosslinking of FcεRI by allergen bounded IgE triggers the signaling pathway and engaging intracellular signaling molecules including Lyn and SYK. Activation of phospholipase Cγ (PLCγ) results in the formation of second messengers including “diacylglycerol” (DAG) and inositol 1,4,5-triphosphate (IP3) and the influx of calcium that induces the degranulation. The consequence of IgE/FcεRI signaling is releasing various mediators including preformed, de novo synthesized, and cytokines
Paper: The Role of Mast Cells in IgE-Independent Lung Diseases. Daniel Elieh Ali Komi, et al. Clin Rev Allergy Immunol. 2020;58(3):377-387. PMC7244458, F2
Pathway figure: Mast cells (MCs) respond to a wide range of pathologic and environmental stimuli owing to the expression of toll-like receptors (TLRs), NOD-like receptors (NLRs), and RIG-1-like receptors (RLRs)
